MAP4 (microtubule associated protein 4)
Homo sapiens, PhosphoSitePlus regulatory sites

Protein type: Cytoskeletal; Motility/polarity/chemotaxis
UniProt: P27816

Modified sites with a known effect (20):
- T521 phosphorylation: MALGKDVtPPPETEV | function: protein degradation; molecular association, regulation | process: carcinogenesis, inhibited; cell growth, inhibited | protein binding: FBXW7 (induced) | PMID 36991467
- S696 phosphorylation: PNKELPPsPEKKTKP | process: cytoskeletal reorganization | note: promotes microtubule depolymerization, induces vascular permeability and dysfunction of endothelial barrier. | PMID 25746230
- K702 acetylation: PSPEKKTkPLATTQP | process: cytoskeletal reorganization | PMID 28002468
- K718 acetylation: KTSTSKAkTQPTSLP | process: cytoskeletal reorganization | PMID 28002468
- S787 phosphorylation: KAPEKRAsPSKPASA | function: activity, inhibited | process: cell cycle regulation; cytoskeletal reorganization | PMID 10791892; 25746230; 35081344
- K838 acetylation: PKKPTAIkTEGKPAE | process: cytoskeletal reorganization | PMID 28002468
- K847 acetylation: EGKPAEVkKMTAKSV | process: cytoskeletal reorganization | PMID 28002468
- K852 acetylation: EVKKMTAkSVPADLS | process: cytoskeletal reorganization | PMID 28002468
- K871 acetylation: TSTSSMKkTTTLSGT | process: cytoskeletal reorganization | PMID 28002468
- K912 acetylation: DKKPTSAkPSSTTPR | process: cytoskeletal reorganization | PMID 28002468
- T927 phosphorylation: LSRLATNtSAPDLKN | domain Tubulin-binding | function: protein degradation; molecular association, regulation | process: cell cycle regulation; cytoskeletal reorganization; signaling pathway regulation | protein binding: E7 (disrupted) | PMID 31253867
- S928 phosphorylation: SRLATNTsAPDLKNV | domain Tubulin-binding | function: protein degradation; molecular association, regulation | process: cell cycle regulation; cytoskeletal reorganization; signaling pathway regulation | protein binding: E7 (disrupted) | PMID 31253867
- K933 acetylation: NTSAPDLkNVRSKVG | domain Tubulin-binding | process: cytoskeletal reorganization | PMID 28002468
- K938 acetylation: DLKNVRSkVGSTENI | domain Tubulin-binding | process: cytoskeletal reorganization | PMID 28002468
- K997 acetylation: GKVQIVSkKVSYSHI | domain Tubulin-binding | process: cytoskeletal reorganization | PMID 28002468
- K998 acetylation: KVQIVSKkVSYSHIQ | domain Tubulin-binding | process: cytoskeletal reorganization | PMID 28002468
- K1028 acetylation: GNVQIQNkKVDISKV | domain Tubulin-binding | process: cytoskeletal reorganization | PMID 28002468
- K1034 acetylation: NKKVDISkVSSKCGS | domain Tubulin-binding | process: cytoskeletal reorganization | PMID 28002468
- K1060 acetylation: DVKIESQkLNFKEKA | domain Tubulin-binding | process: cytoskeletal reorganization | PMID 28002468
- K1070 acetylation: FKEKAQAkVGSLDNV | domain Tubulin-binding | process: cytoskeletal reorganization | PMID 28002468
